MNXR171965: reaction in the MetaNetX namespace

Reaction: a 1-acyl-2-(15-hydroperoxy-5Z,8Z,11Z,13E-eicosatetraenoyl)-sn-glycero-3-phospho-(1D-myo-inositol) = a 1-acyl-2-(5Z,8Z,11Z,14Z-eicosatetraenoyl)-sn-glycero-3-phospho-(1D-myo-inositol) + O2
Not balanced or not checked.
Compounds:
- a 1-acyl-2-(15-hydroperoxy-5Z,8Z,11Z,13E-eicosatetraenoyl)-sn-glycero-3-phospho-(1D-myo-inositol) (MNXM1094907; chebi:146285), C30H47O15P*, charge -1, SMILES [*]C(=O)OC[C@H](COP(=O)([O-])O[C@@H]1[C@H](O)[C@H](O)[C@@H](O)[C@H](O)[C@H]1O)OC(=O)CCC/C=C\C/C=C\C/C=C\C=C\C(CCCCC)OO
- a 1-acyl-2-(5Z,8Z,11Z,14Z-eicosatetraenoyl)-sn-glycero-3-phospho-(1D-myo-inositol) (MNXM146780; chebi:75243), C30H47O13P*, charge -1, SMILES [*]C(=O)OC[C@H](COP(=O)([O-])O[C@@H]1[C@H](O)[C@H](O)[C@@H](O)[C@H](O)[C@H]1O)OC(=O)CCC/C=C\C/C=C\C/C=C\C/C=C\CCCCC
- O2 (MNXM735438; chebi:15379), O2, charge 0, SMILES O=O

The same reaction in each source database:
- Rhea 63276: a 1-acyl-2-(5Z,8Z,11Z,14Z-eicosatetraenoyl)-sn-glycero-3-phospho-(1D-myo-inositol) + O2 = a 1-acyl-2-(15-hydroperoxy-5Z,8Z,11Z,13E-eicosatetraenoyl)-sn-glycero-3-phospho-(1D-myo-inositol)
